MNXR151098: bacterial leucyl aminopeptidase

Reaction: L-leucine + N-terminal L-alpha-amino-acid residue = N-terminal L-leucyl-L-alpha-amino acid residue + H2O
Mass and charge balanced.
Compounds:
- L-leucine (MNXM1106761; chebi:57427), C6H13NO2, charge 0, SMILES CC(C)C[C@H]([NH3+])C(=O)[O-]
- N-terminal L-alpha-amino-acid residue (MNXM729029; chebi:78597), C2H4NO*2, charge 1, SMILES [*]C(=O)[C@H]([*])[NH3+]
- N-terminal L-leucyl-L-alpha-amino acid residue (MNXM147210; chebi:83556), C8H15N2O2*2, charge 1, SMILES [*]C(=O)[C@H]([*])NC(=O)[C@@H]([NH3+])CC(C)C
- H2O (WATER; mnx:WATER), H2O, charge 0, SMILES [H]O[H]
EC numbers: 3.4.11.10 (bacterial leucyl aminopeptidase)

The same reaction in each source database:
- MetaCyc 3.4.11.10-RXN: a peptide with an N-terminal L-leucine + H2O => L-leucine + a peptide
